Biosynthesis of eicoseicosapentaenoic acid in Photobacterium profundum SS9

Organism: Photobacterium profundum SS9 (NCBI taxon 298386)
Biosynthetic class: other
Locus: AF409100.1
Annotation: completeness unknown, quality questionable.

Compounds
- eicoseicosapentaenoic acid: C20H30O2, 302.2246 Da; SMILES CC/C=C\C/C=C\C/C=C\C/C=C\C/C=C\CCCC(=O)O; database ids pubchem:446284

Genes, in cluster order
- AAL01054.1 (171 aa, + strand): methyl-accepting chemotaxis protein
- AAL01055.1 (371 aa, - strand): putative steroid dehydrogenase. predicted role: biosynthetic, additional; domain order NAD_binding_4
- AAL01056.1 (584 aa, - strand): putative acyl-CoA ligase. predicted role: biosynthetic, additional; domain order AMP-binding
- AAL01057.1 (303 aa, - strand): putative haloalkane dehalogenase. predicted role: biosynthetic, additional; domains PF00561, Abhydrolase_6
- fabH (AAL01058.1; 356 aa, - strand): 3-oxoacyl-acyl carrier protein synthase III. predicted role: biosynthetic, additional; domains fabH
- AAL01059.1 (133 aa, + strand): unknown
- pfaA (AAL01060.1; 2573 aa, + strand): omega-3 polyunsaturated fatty acid synthase PfaA. predicted role: biosynthetic; domain order PKS_KS(Trans-AT-KS) - PKS_AT - PP-binding - PP-binding - PP-binding - PP-binding - PP-binding - PKS_KR - PKS_DH
- pfaB (AAL01061.1; 699 aa, + strand): omega-3 polyunsaturated fatty acid synthase PfaB. domain order PKS_AT
- pfaC (AAL01062.1; 1958 aa, + strand): omega-3 polyunsaturated fatty acid synthase PfaC. predicted role: biosynthetic; domain order PKS_KS(Hybrid-KS) - PKS_KS(Iterative-KS)
- pfaD (AAL01063.1; 544 aa, + strand): omega-3 polyunsaturated fatty acid synthase PfaD. predicted role: biosynthetic, additional
- AAL01064.1 (209 aa, - strand): unknown
- AAL01065.1 (137 aa, - strand): unknown
- AAL01066.1 (80 aa, + strand): unknown
- AAL01067.1 (681 aa, + strand): alkaline serine protease. predicted role: biosynthetic, additional; domains Peptidase_S8
- AAL01068.1 (130 aa, + strand): unknown
- AAL01069.1 (158 aa, + strand): unknown
- AAL01070.1 (127 aa, + strand): unknown
- AAL01071.1 (253 aa, + strand): unknown
- purU (AAL01072.1; 184 aa, - strand): formyltetrahydrofolate deformylase. predicted role: biosynthetic, additional

References: PMID 12055309